ICI 192605
Homo sapiens, Comparative Toxicogenomics Database, MeSH C057498

Interactions in context:
- ICI 192605 inhibits the reaction [15-Hydroxy-11 alpha,9 alpha-(epoxymethano)prosta-5,13-dienoic Acid results in increased expression of ITGAM protein] (PMID 11116075)
- ICI 192605 inhibits the reaction [15-Hydroxy-11 alpha,9 alpha-(epoxymethano)prosta-5,13-dienoic Acid results in increased expression of SELP protein] (PMID 11116075)
